Pathway figure: Brain signaling for muscle and nerve development and patterning a
Paper: The brain is required for normal muscle and nerve patterning during early Xenopus development. Celia Herrera-Rincon, et al. Nat Commun. 2017;8:587. PMC5610959, F7

Caption: Brain signaling for muscle and nerve development and patterning a. Schematic representation drawing of a Xenopus embryo, showing the main components of our experiments: brain (blue), spinal cord-peripheral nerves (pink) and somites-muscle (brown). Brain effects on nerve patterning could occur directly (2), by using efferent spinal pathway. Brain effects on muscle patterning could occur indirectly (3a), by acting on neurons, or directly (3b), by acting on muscle. b A spinal mechanism, for coding the information about patterning and morphogenesis, could occur via direct signaling from the brain to the neurons in the spinal cord (pink circle). According to our results (different treatments are indicated with purple labels), the effects of the peripheral innervation on muscle cells can be partially explained in terms of developmental bioelectricity or changes in Vmem excitability. We hypothesize that at these stages, the brain is in part controlling the bioelectric state of peripheral tissues, and a correct balance (turquoise triangle) of brain activity (long-range instructive cues or top-down perspective) and local signals (bottom-up perspective) is necessary for correct morphogenesis. Both an excess of tonic activity (induced after carbachol or RS treatment) and an excess of slow If gradients through membrane lead to mispatterning. The extra-spinal pathway by which the brain is acting on muscles can be mimicked pharmacologically, with pharmacological agents targeting bioelectricity (i.e., scopolamine). We hypothesize that scopolamine is acting at presynaptic/synaptic level, blocking the inhibitory ACh actions (via mAChRs) on slow ion flows, and leading the Vmem to appropriate values for muscle patterning. c, d. Schematic representation of neuromuscular specificity in normal development (c, with brain) and in absence of the brain (d, BR−). Our results suggest that ectopic branching detected in the absence of a brain is not due to deficits in early pruning or target retrograde signaling. Pathfinding behavior at the onset of Xenopus development starts at the spinal cord level, as early patterned electrical gradients in SC cells is required for the correct axon guidance. The different treatments applied in our experiments (purple labels and circles) are placed on the cellular/subcellular domains where they are probably acting
